Calcitonin-CALCRa complex
Homo sapiens, CORUM

Two subtypes of the human calcitonin receptor (hCTR) have been described which differ from one another by the presence or absence of a 16-amino acid insert in the first intracellular loop. The presence of the insert significantly reduced the ability of the receptor to couple to both adenylate cyclase and phospholipase C. Stimulation of a transient calcium response was only observed with the insert-negative receptor (PMID: 7476993). Splice variant a is the insert-negative isoform, splice variant b contains the 16-amino acid insert. The calcitonin gene is alternatively spliced and the resulting proteins are post-translationally cleaved into several mature peptides (calcitonin, calcitonin gene-related peptide, katacalcin). The Peptide in this complex is calcitonin.

Synonyms: CALCA-CALCR (splice variant a) complex
Functions: G protein-coupled receptor signaling pathway; activation of adenylate cyclase activity; phospholipase C-activating G protein-coupled receptor signaling pathway; calcium-mediated signaling
Drugs: The binding affinity and the on/off rate of binding for salmon calcitonin were identical for the two receptor isoforms (PMID: 7476993).
Cell line: BHK-570 cells
Purification: experimentally-observed; labelling assay
Reference: PMID 7476993

Subunits (2):
- CALCR (calcitonin receptor): Calcitonin receptor
- CALCA (calcitonin related polypeptide alpha): Calcitonin
